MNXR116136: type 1 protein phosphatase

Reaction: Phosphorylase b (MNXM4083) + 4 phosphate (MNXM9) = Phosphorylase a (MNXM5276) + 4 H2O (WATER)
Not balanced or not checked.
Compounds:
- Phosphorylase b (MNXM4083; keggC:C02308)
- phosphate (MNXM9; chebi:43474), HO4P, charge -2, SMILES [H]OP(=O)([O-])[O-]
- Phosphorylase a (MNXM5276; keggC:C02307)
- H2O (WATER; mnx:WATER), H2O, charge 0, SMILES [H]O[H]
EC numbers: 3.1.3.17 ([phosphorylase] phosphatase)

The same reaction in each source database:
- MetaCyc PHOSPHORYLASE-PHOSPHATASE-RXN: a phosphorylase a + 4 H2O => a phosphorylase b + 4 phosphate
- ModelSEED rxn20593 (type 1 protein phosphatase; PHOSPHORYLASE-PHOSPHATASE-RXN.c; PR-enzyme; [phosphorylase a] phosphohydrolase; [phosphorylase] phosphatase; glycogen phosphorylase phosphatase; phosphorylase a phosphatase; protein phosphatase C): 4 H2O + Phosphorylase-a = 4 Phosphate + Phosphorylase-b
